RPL30: innate immunity interactions
Curated in InnateDB. Organism: Homo sapiens.

APP interacts with RPL30 (physical association). protein array, PMID 21832049
EED interacts with RPL30 (physical association). anti bait coimmunoprecipitation, epithelial cell, prostate gland, PMID 24457600; affinity chromatography technology, PMID 24457600
Ubiquitination reaction involving RPL30 and UBB (ubiquitination reaction). ubiquitinase assay, T cell, T-lymphocyte cell line, PMID 24816145